Organism: Homo sapiens

Regulation collected from pathway and interaction resources:
- ATR (Serine/threonine-protein kinase ATR) acts on [this gene product] [SPIKE; PMID 17478428]
- Signalling regulators without a cited paper, each activates [this gene product]: CDK9, CSNK2A2, MAPK7, PDPK1, PLK1, PXK [Wang]
- AR (Androgen receptor) regulates transcription of [this gene product] [HTRIdb; PMID 20610535]
- hsa-miR-129 targets the mRNA of [this gene product] [miRecords; PMID 19487295]
- Binding partners, no direction known: CDCA5 [HINT, IntAct; PMID 15837422, 21111234, 26496610]; RAD21 [HINT, IntAct, SPIKE; PMID 15855230, 17112726, 17113138, 26496610, 33961781]; SMC3 [BioGRID, HINT, IntAct; PMID 19906707, 15855230, 17113138, 17349791]; STAG1 [HINT, SPIKE; PMID 15855230, 17113138]; STAG2 [HINT, IntAct, SPIKE; PMID 15855230, 17113138, 29263825, 29867216, 35271311]

Intercellular roles and location: intracellular
NetPath pathways: Thymic stromal lymphopoietin (TSLP)

Target: PDS5A
Identifier: Q29RF7
Protein name: Sister chromatid cohesion protein PDS5 homolog A